Protein: Prkar2b (protein kinase, cAMP dependent regulatory, type II beta)
Species: Mus musculus
Database: PhosphoSitePlus regulatory sites
Protein type: Mitochondrial; Protein kinase, regulatory subunit
UniProt: P31324

Modified sites with a known effect (1):
- S112 phosphorylation: NRFTRRAsVCAEAYN | function: enzymatic activity, inhibited; phosphorylation | process: neural plasticity | note: inhibits CREB phosphorylation | PMID 33649504
